Organism: Homo sapiens
Source: PhosphoSitePlus regulatory sites

Modified sites with a known effect (3):
- T637 phosphorylation: PYKRRRStPAPKEEE | process: translation, inhibited | note: translational repression of TRAF3 mRNA | PMID 28559278
- S1227 phosphorylation: DCKLKRTsPTAYCDC | process: translation, inhibited | note: translational repression of TRAF3 mRNA | PMID 28559278
- S2483 phosphorylation: ENRKRHGsSRSVVDM | process: translation, inhibited | note: translational repression of TRAF3 mRNA | PMID 28559278

Protein: UBR5 (ubiquitin protein ligase E3 component n-recognin 5)
Protein type: EC 6.3.2.-; EC 6.3.2.19; Ligase; Nuclear receptor co-regulator; UBIQUITIN LIGASE; Ubiquitin conjugating system; Ubiquitin ligase
UniProt: O95071
